SOHLH2: pathway-derived functional interactions
Reactome functional interaction network. Organism: Homo sapiens.

SOHLH2 is acted on by [expression control] EP300.